SLC20 family of sodium-dependent phosphate transporters
Class: transporter

Members:
- Sodium-dependent phosphate transporter 1: SLC20A1 (solute carrier family 20 member 1)
- Sodium-dependent phosphate transporter 2: SLC20A2 (solute carrier family 20 member 2)